MNXR135825: glycerol-3-phosphate acyltransferase (C12:0)

Reaction: 1-dodecanoyl-sn-glycerol 3-phosphate (MNXM1103432) + ACP (MNXM740696) = sn-glycerol 3-phosphate (MNXM66) + Dodecanoyl-ACP (MNXM726235)
Not balanced or not checked.
Compounds:
- 1-dodecanoyl-sn-glycerol 3-phosphate (MNXM1103432; chebi:72682), C15H29O7P, charge -2, SMILES CCCCCCCCCCCC(=O)OC[C@@H](O)COP(=O)([O-])[O-]
- ACP (MNXM740696; seedM:cpd11493)
- sn-glycerol 3-phosphate (MNXM66; chebi:57597), C3H7O6P, charge -2, SMILES O=P([O-])([O-])OC[C@H](O)CO
- Dodecanoyl-ACP (MNXM726235; seedM:cpd11468)
EC numbers: 2.3.1.15 (glycerol-3-phosphate 1-O-acyltransferase)

The same reaction in each source database:
- ModelSEED rxn08546 (glycerol-3-phosphate acyltransferase (C12:0); G3PAT120): Glycerol-3-phosphate + Dodecanoyl-ACP = ACP + 1-dodecanoyl-sn-glycerol 3-phosphate
